Drug: Becocalcidiol (USAN/INN)
KEGG drug D08868

## Properties
  Formula: C23H36O2
  Exact mass: 344.2715
  Mol weight: 344.53

## Efficacy
  Antipsoriatic, Vitamin D receptor agonist

## Targets
  NR1I1 (VDR)

## Pathways of the targets
  Endocrine and other factor-regulated calcium reabsorption (hsa04961)

## Class
  Gastrointestinal agent
  DG01607  Vitamin D derivatives

## Classification
  Drug groups > Gastrointestinal agent > DG01607  Vitamin D derivatives
  Target-based classification of drugs > Nuclear receptors > Thyroid hormone like receptors > Vitamin D3 like receptor > NR1I1 (VDR)

## Comment
  Vitamin D derivative

## Cross-references
  CAS: 524067-21-8
  PubChem: 96025551
  ChEBI: 231099
  PDB-CCD: VD1[PDBj]
  LigandBox: D08868
